ABI1 (abl-interactor 1)
Signalling relations curated in SPIKE. Organism: Homo sapiens.

Member of: Eps8-Abi1-Sos1 (complex)
Upstream: ABL1 activates (+) ABI1 by phosphorylation [Xiong 2008, PMID 18328268] [Colicelli 2010, PMID 20841568]
Interacts with: CBL [PMID 18594017]; CYFIP1 (IP) [PMID 15048123]; NCK2 (IP) [PMID 16713569]; MTTP [PMID 9593709]; ABL1 (Y2H) [PMID 17101133, 17145710]; NEB (IP) [PMID 15048123]; NCK1 (Y2H) [PMID 11418237, 17145710]; ENAH (Y2H) [PMID 12672821]; NIN (IP) [PMID 15048123]; NCKAP1 (Y2H) [PMID 11418237, 15048123, 17145710]; EPS8 [PMID 9010225]; SOS1 [PMID 10499589]; SPTA1 (Y2H) [PMID 9593709, 17145710]; GAS7 [PMID 16055720]; HSPA8 (IP) [PMID 15048123]; WASF2 (IP) [PMID 15048123]; CYFIP2 (IP) [PMID 15048123]; NCF1 (Y2H) [PMID 12681507]